Level of organisation: Cellular
Cell type: urothelial cell
Component: process hyperplasia (D006965), object urothelial cell (CL:0000731), action increased
Upstream events: Increase, Regenerative cell proliferation (urothelial cells)
Downstream events: Increase, Adenomas/carcinomas (urothelial); Urothelial Tumor

Name: Increase, Hyperplasia (urothelial)
Key event 796, AOP-Wiki

Part of:
- Urinary bladder calculi leading to urothelial papillomas and carcinomas (in mouse and rat) (AOP 121, as key event)
- AOP for urothelial carcinogenesis due to chemical cytotoxicity by mitochondrial impairment (AOP 335, as key event)